Aliphatic amide
KEGG compound C02244

[Reactions]
* Aliphatic amide <=> Nitrile + H2O (R02826, EC 4.2.1.84)

[Comment]
* Generic compound in reaction hierarchy

[Cross-references]
* PubChem: 5307
* ChEBI: 29348
